L-methionine biosynthesis via salvage pathway in Hyperthermus butylicus (strain DSM 5456 / JCM 9403 / PLM1-5)

Class: Amino-acid biosynthesis

Sub-pathway: S-methyl-5-thio-alpha-D-ribose 1-phosphate from S-methyl-5'-thioadenosine (phosphorylase route)
Step 1 of 1: S-methyl-5'-thioadenosine phosphorylase, gene mtnP (Hbut_0022), UniProt A2BIU4, EC 2.4.2.28
  S-methyl-5'-thioadenosine + phosphate = 5-(methylsulfanyl)-alpha-D-ribose 1-phosphate + adenine [RHEA:11852]
  Function: Catalyzes the reversible phosphorylation of S-methyl-5'-thioadenosine (MTA) to adenine and 5-methylthioribose-1-phosphate. Involved in the breakdown of MTA, a major by-product of polyamine biosynthesis. Responsible for the first step in the methionine salvage pathway after MTA has been generated from S-adenosylmethionine. Has broad substrate specificity with 6-aminopurine nucleosides as preferred substrates.
  Evidence for the pathway: by sequence model
